Pathway: pyruvate fermentation to lactate
Organism: Ligilactobacillus salivarius (strain UCC118) (Lactobacillus salivarius)

Class: Fermentation

Sub-pathway: (S)-lactate from pyruvate
Step 1 of 1: L-lactate dehydrogenase, gene ldh (LSL_1362), UniProt Q1WSG2, EC 1.1.1.27
  (S)-lactate + NAD(+) = pyruvate + NADH + H(+) [RHEA:23444]
  Regulation: Allosterically activated by fructose 1,6-bisphosphate (FBP).
  Location: Cytoplasm
  Function: Catalyzes the conversion of lactate to pyruvate.
  Evidence for the pathway: by sequence model
